Androgen biosynthesis
Signed pathway graph from Reactome. Organism: Homo sapiens.
Genes (2): CYP17A1, HSD17B3

TPNH activates or gives rise to (+) 17alpha-Hydroxyprogesterone; testosterone; Androstenedione; ChEBI:28750; H2O; DHA; Ethanal; TPN
O2 activates or gives rise to (+) 17alpha-Hydroxyprogesterone; Androstenedione; ChEBI:28750; H2O; DHA; Ethanal; TPN
CYP17A1 activates or gives rise to (+) 17alpha-Hydroxyprogesterone; ChEBI:28750; TPN
DPN activates or gives rise to (+) H+; Androstenedione; NADH
Pregnenolone activates or gives rise to (+) H2O; TPN; ChEBI:28750
Progesterone activates or gives rise to (+) H2O; TPN; 17alpha-Hydroxyprogesterone
HSD17B3 activates or gives rise to (+) testosterone
H+ activates or gives rise to (+) 17alpha-Hydroxyprogesterone; testosterone; Androstenedione; ChEBI:28750; H2O; DHA; Ethanal; TPN
ChEBI:28750 activates or gives rise to (+) H2O; DHA; Ethanal; TPN
DHA activates or gives rise to (+) H+; Androstenedione; NADH
17alpha-Hydroxyprogesterone activates or gives rise to (+) H2O; Ethanal; Androstenedione; TPN
Androstenedione activates or gives rise to (+) TPN; testosterone